Reaction: phosphonate (MNXM1094019) [side 1] + H(+) (MNXM1) [side 1] + ADP (MNXM40333) [side 1] + phosphate (MNXM9) [side 1] = phosphonate (MNXM1094019) [side 2] + ATP (MNXM3) [side 1] + H2O (WATER) [side 1]
Mass and charge balanced. Transport between compartments.
Compounds:
- phosphonate (MNXM1094019; chebi:16215), HO3P, charge -2, SMILES [H]P(=O)([O-])[O-]
- H(+) (MNXM1; mnx:PROTON), H, charge 1, SMILES [H+]
- ADP (MNXM40333; chebi:456216), C10H12N5O10P2, charge -3, SMILES NC1=NC=NC2=C1N=CN2[C@@H]1O[C@H](COP(=O)([O-])OP(=O)([O-])[O-])[C@@H](O)[C@H]1O
- phosphate (MNXM9; chebi:43474), HO4P, charge -2, SMILES [H]OP(=O)([O-])[O-]
- ATP (MNXM3; chebi:30616), C10H12N5O13P3, charge -4, SMILES NC1=NC=NC2=C1N=CN2[C@@H]1O[C@H](COP(=O)([O-])OP(=O)([O-])OP(=O)([O-])[O-])[C@@H](O)[C@H]1O
- H2O (WATER; mnx:WATER), H2O, charge 0, SMILES [H]O[H]

The same reaction in each source database:
- BiGG: ADP C10H12N5O10P2 [cytosol] + H+ [cytosol] + Phosphate [cytosol] + Phosphonate [cytosol] = ATP C10H12N5O13P3 [cytosol] + H2O H2O [cytosol] + Phosphonate [extracellular]
- ModelSEED: H2O [inside] + ATP [inside] + Phosphonate [outside] = ADP [inside] + Phosphate [inside] + H+ [inside] + Phosphonate [inside]

Names: phosphonate-transporting ATPase; 3.6.3.28-RXN.ce; ATP phosphohydrolase (phosphonate-transporting); ABC-type phosphonate transporter
EC numbers: 3.6.3.28 (Transferred entry: 7.3.2.2); 7.3.2.2 (ABC-type phosphonate transporter)
Source identifiers: BiGG PPATabc, ModelSEED rxn13892
MetaNetX MNXR196488
